Complex: DNAAF4-ESR2 complex
Species: Homo sapiens
Database: CORUM
Description: Formation of the DNAAF4-ESR2 complex is enhanced by the ESR2 agonist estradiol. The complex was also shown by proximity ligation assays in rat primary hippocampal neurons.
Synonyms: DYX1C1-ESR2 complex
Functions: nucleus; regulation of DNA-templated transcription; brain development; response to estradiol; cellular response to hormone stimulus
Drugs: Using luciferase reporter gene experiments in SH-SY5Y cells, it was shown that estradiol (E2) increases the activity of the DNAAF4-ESR2 complex (PMID: 19423554). However, protein levels of ESR2 are reduced upon over-expression of DYX1C1, resulting in decreased transcriptional responses to estradiol.
Cell line: COS-7 cells; SH-SY5Y cells; primary hippocampal neurons
Purification: fluorescence microscopy; proximity labelling technology; luminiscence technology
Reference: PMID 19423554

Subunits (2):
- DNAAF4 (dynein axonemal assembly factor 4): Dynein axonemal assembly factor 4
- ESR2 (estrogen receptor 2): Estrogen receptor beta
